arodyn
Mus musculus, Comparative Toxicogenomics Database, MeSH C470200

Interactions in context:
- arodyn binds to and results in decreased activity of OPRK1 protein (PMID 17568579)
